Possible Homo sapiens genes, matched automatically to the figure's text: NOX4, TSC2, TSC1, MTOR, ULK1
Possible Mus musculus genes, matched automatically to the figure's text: Nox4, Tsc2, Tsc1, Mtor, Ulk1

Caption: Modulation of AMPK and mTOR pathway by Sestrins. Activation of mTOR signaling induces reactive oxygen species (ROS) generation, inhibits autophagy, and promotes protein synthesis and cell proliferation. Sestrins downregulate mTOR signaling pathway and activate AMPK signaling, which in turn relieves autophagy inhibition and reduces protein synthesis and cell proliferation. In addition, Sestrins decrease ROS generation through the inhibition of NAPDH oxidase 4- (NOX4-) dependent ROS generation pathway. 4EBP1: eukaryotic translation initiation factor 4E-binding protein 1; ATG1: autophagy-related protein 1; S6K: ribosomal protein S6 kinase; TSC1/2: tuberous sclerosis complex 1 and 2; ULK1: unc-51-like autophagy-activating kinase 1.
Paper: Sestrin2 as a Novel Biomarker and Therapeutic Target for Various Diseases. Mazhar Pasha, et al. Oxid Med Cell Longev. 2017;2017:3296294. PMC5485329, F3
Pathway figure: AMPK and mTOR pathway by Sestrins
